# ESR1 (estrogen receptor 1) (part 2 of 2)

Organism: Homo sapiens
Source: OmniPath curated transcription factor targets

Targets, with the resources that list them, continued:
- CTDP1: ENCODE-proximal
- TMEM183A: HTRIdb; PMID 18414489
- HSPA4: DoRothEA, HTRIdb, PAZAR; PMID 18414489
- TOR2A: ENCODE-proximal
- NQO1: CollecTRI, DoRothEA, ExTRI, GEREDB, PAZAR, TRRUST; PMID 20623181
- CENPBD1P: HTRIdb; PMID 18414489
- TP53: CollecTRI, DoRothEA, ExTRI, FANTOM4, TRRUST; PMID 12750288, 16115928, 17681750, 17699779, 20080630, 20696891, 22787161
- TIMMDC1: CollecTRI, DoRothEA, HTRI, HTRIdb; PMID 20034404
- ADORA1: CollecTRI, DoRothEA, DoRothEA-A, ExTRI, HTRI, HTRIdb, PAZAR, ReMap, TFe; PMID 18414489, 19376833, 19935720
- G6PD: DoRothEA, HTRIdb, PAZAR; PMID 18414489
- MRPL20: HTRIdb; PMID 18414489
- MRPS23: DoRothEA, HTRIdb, PAZAR; PMID 18414489
- RBM8A: HTRIdb; PMID 18414489
- GPR37L1: DoRothEA, ENCODE-proximal, PAZAR
- PPARG: CollecTRI, DoRothEA, DoRothEA-A, PAZAR, RegNetwork, SIGNOR, TRED; PMID 16144913
- NRDC (nardilysin convertase): HTRIdb; PMID 18414489
- CAV2: CollecTRI, DoRothEA, DoRothEA-A, GEREDB, HTRIdb, PAZAR, RegNetwork, TRED; PMID 12138116, 12711000, 18414489
- HSPD1: HTRIdb; PMID 18414489
- GIT1: DoRothEA, HTRIdb, PAZAR; PMID 18414489
- HCFC1: HTRIdb; PMID 18414489
- DCT: CollecTRI, DoRothEA, ExTRI, TRRUST; PMID 15892717
- PLEK2: HTRIdb; PMID 18414489
- PRKCD: CollecTRI, DoRothEA, ExTRI, HTRIdb, PAZAR; PMID 22430216, 18414489
- FARP1: DoRothEA, HTRIdb, PAZAR, ReMap; PMID 18414489
- ECM1: CollecTRI, DoRothEA, HTRI, HTRIdb; PMID 20034404
- FOS (Fos proto-oncogene, AP-1 transcription factor subunit): CollecTRI, DoRothEA, DoRothEA-A, ExTRI, HTRIdb, NTNU.Curated, PAZAR, RegNetwork, TRED, TRRUST; PMID 10037443, 11726205, 18414489, 21813366, 8114761, 9528985
- CHRNB3: DoRothEA, HTRIdb, PAZAR; PMID 18414489
- ATAD2: HTRIdb; PMID 18414489
- NSUN5: HTRIdb; PMID 18414489
- MOB2: ENCODE-proximal
- ALPL: HTRIdb; PMID 18414489
- RERE (arginine-glutamic acid dipeptide repeats): DoRothEA, HTRIdb, PAZAR, ReMap; PMID 18414489
- HDAC7: ENCODE-proximal
- PAX8: DoRothEA, HTRIdb, PAZAR; PMID 18414489
- SLC7A5P1: ENCODE-proximal
- PDZK1: DoRothEA, HOCOMOCO, HTRIdb, PAZAR; PMID 18414489
- COQ4 (coenzyme Q4): HTRIdb; PMID 18414489
- CDKN1A (cyclin dependent kinase inhibitor 1A): CollecTRI, DoRothEA, ExTRI, NTNU.Curated, PAZAR, RegNetwork, SIGNOR, TRED, TRRUST; PMID 11274368, 11517191, 12151347, 15378598, 15557281, 16469747, 16628468, 16847062 and 5 more
- TRIM55: DoRothEA, ENCODE-proximal, PAZAR
- AURKAIP1: HTRIdb; PMID 18414489
- PFKP: DoRothEA, HTRIdb, PAZAR; PMID 18414489
- ACACB: HTRIdb; PMID 18414489
- LMCD1: DoRothEA, HTRIdb, PAZAR, ReMap; PMID 18414489
- MINDY1: DoRothEA, HTRIdb, PAZAR; PMID 18414489
- SLC67A1-AS (SLC67A1 antisense RNA): HTRIdb; PMID 18414489
- TUBB: HTRIdb; PMID 18414489
- KRT35: HTRIdb; PMID 18414489
- RHOC: ENCODE-proximal
- NOTCH2: CollecTRI, DoRothEA, DoRothEA-A, HTRI, HTRIdb, PAZAR; PMID 19376833
- DRP2: HTRIdb; PMID 18414489
- CHPT1: DoRothEA, HOCOMOCO, HTRIdb, PAZAR; PMID 18414489
- DNAJC5B: DoRothEA, ENCODE-proximal, PAZAR, ReMap
- SMPD3: DoRothEA, ENCODE-proximal, PAZAR
- CD34: DoRothEA, HTRIdb, PAZAR; PMID 18414489
- PHF20: HTRIdb; PMID 18414489
- NECAB1: DoRothEA, HTRIdb, PAZAR; PMID 18414489
- IL1R2: ARACNe-GTEx, DoRothEA, ENCODE-proximal, PAZAR
- RPP30: HTRIdb; PMID 18414489
- NR4A3: DoRothEA, HTRIdb, PAZAR; PMID 18414489
- ANKRD30BL: ENCODE-proximal
- FBXL6: HTRIdb; PMID 18414489
- OPA1: DoRothEA, HTRIdb, PAZAR; PMID 18414489
- BCL9: CollecTRI, DoRothEA, DoRothEA-A, HTRI, HTRIdb, PAZAR; PMID 19376833
- SKIL: CollecTRI, DoRothEA, ENCODE-proximal, ExTRI, PAZAR; PMID 22227247
- H2AP: ENCODE-proximal
- KIF22: HTRIdb; PMID 18414489
- ATXN7L1: DoRothEA, HOCOMOCO, HTRIdb, JASPAR, PAZAR, ReMap; PMID 18414489
- IARS1: DoRothEA, HTRIdb, PAZAR; PMID 18414489
- ARL3: DoRothEA, ENCODE-proximal, HTRIdb, PAZAR; PMID 18414489
- OLFML3: DoRothEA, ENCODE-proximal, PAZAR
- PREX1: DoRothEA, HTRIdb, PAZAR, ReMap; PMID 18414489
- PBX1: ARACNe-GTEx, CollecTRI, DoRothEA, DoRothEA-A, HTRI, HTRIdb, PAZAR, ReMap; PMID 18414489, 19376833
- SFXN2 (sideroflexin 2): ENCODE-proximal
- EIF4B: DoRothEA, ENCODE-proximal, PAZAR
- CYP2C19: CollecTRI, DoRothEA, DoRothEA-A, ExTRI, HTRI, HTRIdb, TRRUST; PMID 20675569
- DUSP4: DoRothEA, HTRIdb, PAZAR; PMID 18414489
- PSMD8: HTRIdb; PMID 18414489
- ZMYND8: CollecTRI, DoRothEA, DoRothEA-A, HTRIdb, IntAct, PAZAR, ReMap; PMID 18414489, 26153859
- TBCA: DoRothEA, HTRIdb, PAZAR; PMID 18414489
- CRYAA: HTRIdb; PMID 18414489
- FANCI: HTRIdb; PMID 18414489
- AHR: CollecTRI, DoRothEA, ExTRI, TRRUST; PMID 10620335, 15247325, 17511620
- SLC24A3: DoRothEA, HTRIdb, PAZAR; PMID 18414489
- VWA3B: DoRothEA, ENCODE-proximal, HOCOMOCO, PAZAR, ReMap
- DLL4: KEGG-MEDICUS
- BCL2L11: HTRIdb; PMID 18414489
- SLC34A2: CollecTRI, ENCODE-proximal, ExTRI; PMID 19898264
- CERCAM: HTRIdb; PMID 18414489
- ARID5B: CollecTRI, DoRothEA, DoRothEA-A, HTRI, HTRIdb, PAZAR, ReMap; PMID 20034404
- TUBGCP3: HTRIdb; PMID 18414489
- ZC2HC1A: HTRIdb; PMID 18414489
- TEX19: ENCODE-proximal
- KCNK5: CollecTRI, ExTRI, HTRIdb, NTNU.Curated; PMID 21680658, 18414489
- RUNX1 (RUNX family transcription factor 1): DoRothEA, HTRIdb, PAZAR, ReMap; PMID 18414489
- ZNF276: DoRothEA, HTRIdb, PAZAR; PMID 18414489
- NCOA4: DoRothEA, HTRIdb, PAZAR; PMID 18414489
- LAPTM4A: DoRothEA, HTRIdb, PAZAR; PMID 18414489
- PXT1: DoRothEA, ENCODE-proximal, PAZAR
- TIMM17A: CollecTRI, ExTRI, HTRIdb; PMID 8982077, 18414489
- HNRNPH2: HTRIdb; PMID 18414489
- JUN: CollecTRI, DoRothEA, ExTRI, PAZAR, RegNetwork, TRED, TRRUST; PMID 10037443, 11477071, 16679312, 17963131
- WDR35 (WD repeat domain 35): DoRothEA, HTRIdb, PAZAR; PMID 18414489
- ITPRID2: CollecTRI, DoRothEA, HTRI, HTRIdb; PMID 20034404
- MAP3K8: DoRothEA, HTRIdb, PAZAR; PMID 18414489
- AP2S1: ENCODE-proximal
- CHAF1B: HTRIdb; PMID 18414489
- GMPPA: HTRIdb; PMID 18414489
- SLC39A8: ENCODE-proximal
- GASK1A: ENCODE-proximal
- RPS6KB1: CollecTRI, DoRothEA, ExTRI, HTRIdb, PAZAR; PMID 21292829, 22286763, 18414489
- FABP3: DoRothEA, ENCODE-proximal, PAZAR
- SSR3: DoRothEA, HTRIdb, PAZAR; PMID 18414489
- USF2: DoRothEA, HTRIdb, PAZAR; PMID 18414489
- ARHGEF19: DoRothEA, ENCODE-proximal, PAZAR
- SLC38A12: DoRothEA, HTRIdb, PAZAR; PMID 18414489
- TGFA: CollecTRI, DoRothEA, DoRothEA-A, ExTRI, HTRI, HTRIdb, KEGG, PAZAR, RegNetwork, SIGNOR, TRED, TRRUST; PMID 10828826, 11145955, 11517191, 18414489, 22488924, 8360257, 9667651
- FCMR: DoRothEA, HTRIdb, PAZAR; PMID 18414489
- WWP1: DoRothEA, HTRIdb, PAZAR; PMID 18414489
- TFAP2C: CollecTRI, DoRothEA, DoRothEA-A, HOCOMOCO, HTRI, HTRIdb, JASPAR, PAZAR, RegNetwork, TRED; PMID 14565844, 18414489, 20034404
- CRH: CollecTRI, DoRothEA, DoRothEA-A, ExTRI, PAZAR, SIGNOR, TRRUST; PMID 12161509, 15126558, 15564578, 17947358, 18404132, 18597742, 8408641, 9408232
- TNFRSF4: HTRIdb; PMID 18414489
- PTRH2: CollecTRI, ExTRI, HTRIdb; PMID 20197408, 18414489
- FST: DoRothEA, HTRIdb, PAZAR; PMID 18414489
- HMBOX1: ENCODE-proximal
- TNS3: DoRothEA, HTRIdb, PAZAR, ReMap; PMID 18414489
- CILP: DoRothEA, ENCODE-proximal, PAZAR
- CRHR1: HTRIdb; PMID 18414489
- NRAS: HTRIdb; PMID 18414489
- RAB9B: HTRIdb; PMID 18414489
- AGPS: HTRIdb; PMID 18414489
- PLAC1: CollecTRI, DoRothEA, ExTRI, PAZAR, TRRUST; PMID 19652226, 24304549
- BAG5: DoRothEA, HTRIdb, PAZAR; PMID 18414489
- TRIM48: DoRothEA, ENCODE-proximal, PAZAR
- SLC9A3: DoRothEA, HTRIdb, PAZAR; PMID 18414489
- SEMA3B: DoRothEA, ENCODE-proximal, PAZAR
- THAP7: HTRIdb; PMID 18414489
- LOXL4 (lysyl oxidase like 4): DoRothEA, ENCODE-proximal, PAZAR
- CCT2: HTRIdb; PMID 18414489
- ULK3: HTRIdb; PMID 18414489
- MPDZ: DoRothEA, HTRIdb, PAZAR; PMID 18414489
- FKBP4: DoRothEA, ENCODE-proximal, PAZAR
- RAD23B: DoRothEA, HTRIdb, PAZAR, ReMap; PMID 18414489
- ABHD2: DoRothEA, HTRIdb, PAZAR, ReMap; PMID 18414489
- PRR3: HTRIdb; PMID 18414489
- SOCS3: CollecTRI, DoRothEA, DoRothEA-A, ExTRI, HTRIdb, NTNU.Curated, PAZAR, RegNetwork, TRED; PMID 16055089, 18414489
- B9D1: ENCODE-proximal
- DUSP6: HTRIdb; PMID 18414489
- GINS2 (GINS complex subunit 2): DoRothEA, HTRIdb, PAZAR; PMID 18414489
- JPH2: ENCODE-proximal
- GALNT4: HTRIdb; PMID 18414489
- ARPC5L: HTRIdb; PMID 18414489
- ZNF256: DoRothEA, HTRIdb, PAZAR; PMID 18414489
- RECQL4: DoRothEA, HTRIdb, PAZAR; PMID 18414489
- ZEB1: CollecTRI, DoRothEA, TRRUST; PMID 22391641
- CTNNB1: CollecTRI, DoRothEA, PAZAR, TRRUST; PMID 16628468
- CCDC186: ENCODE-proximal
- CAMK2B: DoRothEA, HTRIdb, PAZAR; PMID 18414489
- CENPH: HTRIdb; PMID 18414489
- UGT2B15: CollecTRI, DoRothEA, IntAct, TRRUST; PMID 19487245
- SLF2: HTRIdb; PMID 18414489
- TPM3: DoRothEA, ENCODE-proximal, PAZAR
- SYTL4: DoRothEA, HTRIdb, PAZAR; PMID 18414489
- GDF15: DoRothEA, HTRIdb, PAZAR; PMID 18414489
- CCT6B: CollecTRI, DoRothEA, DoRothEA-A, HTRI, HTRIdb, PAZAR; PMID 20034404
- BAG1: DoRothEA, HTRIdb, PAZAR; PMID 18414489
- DSN1: DoRothEA, HTRIdb, PAZAR; PMID 18414489
- SLC35F6: DoRothEA, ENCODE-proximal, PAZAR
- RERG (RAS like estrogen regulated growth inhibitor): DoRothEA, ENCODE-proximal, HTRIdb, PAZAR, ReMap; PMID 18414489
- OSBPL10: DoRothEA, HTRIdb, PAZAR; PMID 18414489
- NCS1: DoRothEA, ENCODE-proximal, PAZAR
- TMEM160: HTRIdb; PMID 18414489
- OSTF1: DoRothEA, HTRIdb, PAZAR; PMID 18414489
- WWC1: DoRothEA, ENCODE-proximal, HOCOMOCO, HTRIdb, PAZAR, ReMap; PMID 18414489
- EGFR: CollecTRI, DoRothEA, ExTRI, NTNU.Curated, PAZAR, RegNetwork, TRED, TRRUST; PMID 12421825, 12894229, 21705183, 8200909
- CCT7: HTRIdb; PMID 18414489
- PPRC1: DoRothEA, ENCODE-proximal, PAZAR
- NCAPG2: HTRIdb; PMID 18414489
- HEATR1: HTRIdb; PMID 18414489
- UNG: HTRIdb; PMID 18414489
- PHLDA2: DoRothEA, HTRIdb, PAZAR; PMID 18414489
- ACKR3: CollecTRI, DoRothEA, ExTRI, HTRIdb, PAZAR; PMID 23352615, 18414489
- CCN5: CollecTRI, DoRothEA, DoRothEA-A, ExTRI, HTRIdb, PAZAR, RegNetwork, TRED; PMID 12659671, 15798095, 18414489, 22765757
- DHCR7: DoRothEA, HTRIdb, PAZAR; PMID 18414489
- KLF15 (KLF transcription factor 15): DoRothEA, ENCODE-proximal, PAZAR
- HSPB8: DoRothEA, ENCODE-proximal, PAZAR
- NUDT21: HTRIdb; PMID 18414489
- PRSS23: CollecTRI, DoRothEA, ExTRI, HTRIdb, NTNU.Curated, PAZAR, ReMap; PMID 22291950, 18414489
- UGCG: DoRothEA, HTRIdb, PAZAR; PMID 18414489
- OPRM1 (opioid receptor mu 1): DoRothEA, HTRIdb, PAZAR; PMID 18414489
- PABPN1: HTRIdb; PMID 18414489
- PRCC: DoRothEA, ENCODE-proximal, PAZAR
- CPSF1: HTRIdb; PMID 18414489
- FTH1: DoRothEA, HTRIdb, PAZAR; PMID 18414489
- LRATD1: DoRothEA, HTRIdb, PAZAR; PMID 18414489
- FAXDC2: DoRothEA, HTRIdb, PAZAR; PMID 18414489
- ARMCX6: HTRIdb; PMID 18414489
- CXCL14: DoRothEA, HTRIdb, PAZAR; PMID 18414489
- KCNK6: DoRothEA, HTRIdb, PAZAR; PMID 18414489
- VMA22: HTRIdb; PMID 18414489
- NOL10: DoRothEA, HTRIdb, PAZAR; PMID 18414489
- AMPH: HTRIdb; PMID 18414489
- NDST1: DoRothEA, ENCODE-proximal, PAZAR, ReMap
- HDAC4: DoRothEA, HTRIdb, PAZAR, ReMap; PMID 18414489
- NBPF4: CollecTRI, DoRothEA, DoRothEA-A, HTRI, HTRIdb, PAZAR; PMID 19376833
- RHEX: ENCODE-proximal
- KRT8: DoRothEA, HTRIdb, PAZAR, ReMap; PMID 18414489
- ZNF595: ENCODE-proximal
- GPATCH4: HTRIdb; PMID 18414489
- ANXA9: DoRothEA, ENCODE-proximal, HTRIdb, PAZAR; PMID 18414489
- RAD51C: HTRIdb; PMID 18414489
- DDX23: ENCODE-proximal
- HOXA10: CollecTRI, DoRothEA, DoRothEA-A, HTRI, HTRIdb, RegNetwork, TRED; PMID 17311863
- AMFR: DoRothEA, HTRIdb, PAZAR; PMID 18414489
- TYMS: CollecTRI, DoRothEA, DoRothEA-A, HTRI, HTRIdb, TRRUST; PMID 10875244
- TMPO: HTRIdb; PMID 18414489
- ZNF134: HTRIdb; PMID 18414489
- GABRP: DoRothEA, HTRIdb, PAZAR; PMID 18414489
- CALCOCO1: ENCODE-proximal
- ARFGEF1: DoRothEA, HTRIdb, PAZAR; PMID 18414489
- TUBD1: DoRothEA, HTRIdb, PAZAR; PMID 18414489
- CSE1L: HTRIdb; PMID 18414489
- H1-10: HTRIdb; PMID 18414489
- PES1: ENCODE-proximal
- RANBP10: DoRothEA, ENCODE-proximal, PAZAR
- DSCAM: DoRothEA, HTRIdb, PAZAR, ReMap; PMID 18414489
- CERS6: DoRothEA, HTRIdb, PAZAR; PMID 18414489
- AQP7: HTRIdb; PMID 18414489
- PNMT: ENCODE-proximal
- LRCH3: HTRIdb; PMID 18414489
- GRIK1: CollecTRI, DoRothEA, HTRI, HTRIdb; PMID 20034404
- APPL1: ENCODE-proximal
- JAK2: CollecTRI, DoRothEA, TRRUST; PMID 19876927
- ABTB2: DoRothEA, HTRIdb, PAZAR; PMID 18414489
- SLC16A6: HTRIdb; PMID 18414489
- WBP2: CollecTRI, DoRothEA, ENCODE-proximal, ExTRI, PAZAR; PMID 23233354
- ARHGEF10L: DoRothEA, HTRIdb, PAZAR, ReMap; PMID 18414489
- PARD6B: DoRothEA, ENCODE-proximal, PAZAR, ReMap
- ADGRG1: DoRothEA, ENCODE-proximal, PAZAR
- DPY19L2P2: HTRIdb; PMID 18414489
- IGF1R: CollecTRI, DoRothEA, ExTRI, GEREDB, HTRIdb, PAZAR, ReMap; PMID 10982795, 15595626, 16087727, 17170218, 19250214, 20021813, 24281069, 18414489
- PCM1: DoRothEA, HTRIdb, PAZAR; PMID 18414489
- CDCA3: ENCODE-proximal
- HDDC2: DoRothEA, HTRIdb, PAZAR; PMID 18414489
- FEM1A: DoRothEA, ENCODE-proximal, PAZAR
- ABCG1: DoRothEA, HTRIdb, PAZAR; PMID 18414489
- RGS22: HTRIdb; PMID 18414489
- CEBPB: CollecTRI, DoRothEA, DoRothEA-A, HTRIdb, PAZAR, TRRUST; PMID 18414489, 19652226
- PTTG1: HTRIdb; PMID 18414489
- NLE1 (notchless homolog 1): ENCODE-proximal
- FANK1 (fibronectin type III and ankyrin repeat domains 1): DoRothEA, ENCODE-proximal, PAZAR
- CD300LF: HTRIdb; PMID 18414489
- GSK3A: ENCODE-proximal
- C19orf33: HTRIdb; PMID 18414489
- CDC6: HTRIdb; PMID 18414489
- TAC3: CollecTRI, DoRothEA, ExTRI, GEREDB, RegNetwork, TRED, TRRUST; PMID 14592957, 15123623, 24914937
- VASN: DoRothEA, ENCODE-proximal, PAZAR
- HMGB1: CollecTRI, DoRothEA, ExTRI, HTRIdb, PAZAR; PMID 17922863, 18414489
- PTPRS: DoRothEA, HTRIdb, PAZAR; PMID 18414489
- UCKL1: DoRothEA, ENCODE-proximal, PAZAR
- SLC1A5: DoRothEA, HTRIdb, PAZAR; PMID 18414489
- SLC22A5: CollecTRI, DoRothEA, ENCODE-proximal, ExTRI, HTRIdb, PAZAR; PMID 22212555, 18414489
- ADA: CollecTRI, DoRothEA, ExTRI, HOCOMOCO, HTRIdb, PAZAR; PMID 11357058, 18414489
- DDHD1: DoRothEA, HTRIdb, PAZAR; PMID 18414489
- IL24: DoRothEA, HTRIdb, PAZAR; PMID 18414489
- DOK7 (docking protein 7): DoRothEA, ENCODE-proximal, PAZAR, ReMap
- TNC (tenascin C): HTRIdb; PMID 18414489
- TASOR2: DoRothEA, HTRIdb, PAZAR; PMID 18414489
- PHACTR1: DoRothEA, ENCODE-proximal, PAZAR, ReMap
- MOCS2 (molybdenum cofactor synthesis 2): HTRIdb; PMID 18414489
- ULK1: HTRIdb; PMID 18414489
- UGGT1: HTRIdb; PMID 18414489
- CTNND2: DoRothEA, HTRIdb, PAZAR, ReMap; PMID 18414489
- OSTC: HTRIdb; PMID 18414489
- STARD10 (StAR related lipid transfer domain containing 10): DoRothEA, ENCODE-proximal, HTRIdb, PAZAR, ReMap; PMID 18414489
- CCN1: CollecTRI, DoRothEA, ExTRI, GEREDB, HTRIdb, NTNU.Curated, RegNetwork, TRED; PMID 11356703, 11840342, 18414489
- NTRK3: DoRothEA, HTRIdb, PAZAR; PMID 18414489
- EVI5: ENCODE-proximal
- GRHL2: DoRothEA, HTRIdb, PAZAR, ReMap; PMID 18414489
- CAV1: CollecTRI, DoRothEA, DoRothEA-A, ExTRI, HTRIdb, NTNU.Curated, PAZAR, RegNetwork, TRED; PMID 12138116, 18414489
- XBP1: DoRothEA, HTRIdb, PAZAR; PMID 18414489
- KRT6B: HTRIdb; PMID 18414489
- B4GALT1: DoRothEA, HTRIdb, PAZAR; PMID 18414489
- ADAMTSL5: DoRothEA, ENCODE-proximal, HOCOMOCO, JASPAR, PAZAR
- CELSR2: DoRothEA, HTRIdb, PAZAR; PMID 18414489
- JUND: DoRothEA, ENCODE-proximal, HOCOMOCO, PAZAR
- SCNN1A (sodium channel epithelial 1 subunit alpha): DoRothEA, ENCODE-proximal, HOCOMOCO, JASPAR, PAZAR
- MSMO1: ENCODE-proximal
- RRN3: HTRIdb; PMID 18414489
- WNT5A: CollecTRI, DoRothEA, HTRI, HTRIdb; PMID 20034404
- CDK10 (cyclin dependent kinase 10): ENCODE-proximal
- GRB10: DoRothEA, HTRIdb, PAZAR; PMID 18414489
- ANKH: DoRothEA, HTRIdb, PAZAR; PMID 18414489
- TFF1: CollecTRI, DoRothEA, DoRothEA-A, ExTRI, HTRI, HTRIdb, IntAct, KEGG, NTNU.Curated, PAZAR, RegNetwork, SIGNOR, TRED, TRRUST; PMID 10037443, 11517191, 15541729, 16087863, 16219765, 16651411, 17317669, 17938209 and 13 more
- KCTD3: DoRothEA, HTRIdb, PAZAR, ReMap; PMID 18414489
- CCL11: CollecTRI, DoRothEA, HTRI, HTRIdb; PMID 20034404
- ZFP36L2: HTRIdb; PMID 18414489
- NFIA: ARACNe-GTEx, DoRothEA, HTRIdb, PAZAR; PMID 18414489
- P2RY2: DoRothEA, ENCODE-proximal, HTRIdb, PAZAR; PMID 18414489
- NXNL2: ARACNe-GTEx, DoRothEA, ENCODE-proximal, PAZAR
- SUGP2: DoRothEA, HTRIdb, PAZAR; PMID 18414489
- KRT83: DoRothEA, HTRIdb, PAZAR; PMID 18414489
- MYOZ1: HTRIdb; PMID 18414489
- DEF8: HTRIdb; PMID 18414489
- REEP1 (receptor accessory protein 1): DoRothEA, HTRIdb, PAZAR; PMID 18414489
- ITGB7 (integrin subunit beta 7): CollecTRI, DoRothEA, HTRI, HTRIdb; PMID 20034404
- ELOVL5: DoRothEA, HTRIdb, PAZAR; PMID 18414489
- TSEN2: HTRIdb; PMID 18414489
- EPB41L1: DoRothEA, ENCODE-proximal, PAZAR
- SLC39A4: DoRothEA, HOCOMOCO, HTRIdb, PAZAR; PMID 18414489
- PTPRN: HTRIdb; PMID 18414489
- SYTL2 (synaptotagmin like 2): ARACNe-GTEx, DoRothEA, HTRIdb, PAZAR, ReMap; PMID 18414489
- ITGA3: DoRothEA, HTRIdb, PAZAR; PMID 18414489
- THBS1: DoRothEA, HTRIdb, PAZAR; PMID 18414489
- SRSF7: HTRIdb; PMID 18414489
- NAP1L4: DoRothEA, ENCODE-proximal, PAZAR
- BNIP3: HTRIdb; PMID 18414489
- SERPINE1 (serpin family E member 1): CollecTRI, DoRothEA, ExTRI, PAZAR, RegNetwork, TRED, TRRUST; PMID 15217907
- MEOX1: DoRothEA, ENCODE-proximal, PAZAR
- ITIH2: HTRIdb; PMID 18414489
- SERPINA1: DoRothEA, ENCODE-proximal, PAZAR
- ANLN: HTRIdb; PMID 18414489
- AMZ2: DoRothEA, HTRIdb, PAZAR; PMID 18414489
- FGF9: DoRothEA, KEGG-MEDICUS, PAZAR
- CYP1A1: CollecTRI, DoRothEA, DoRothEA-A, ExTRI, GEREDB, HTRI, HTRIdb, PAZAR, RegNetwork, TRED, TRRUST; PMID 15837795, 15858227, 16010691, 16972788, 17511620, 20716622, 22837390
- URGCP: DoRothEA, HTRIdb, PAZAR; PMID 18414489
- RPUSD1: HTRIdb; PMID 18414489
- TRUB2: DoRothEA, HTRIdb, PAZAR; PMID 18414489
- PTPRJ: DoRothEA, ENCODE-proximal, PAZAR, ReMap
- POR: CollecTRI, DoRothEA, DoRothEA-A, HTRI, HTRIdb, PAZAR; PMID 21393444
- MAB21L4: DoRothEA, ENCODE-proximal, PAZAR
- AGL: CollecTRI, DoRothEA, HTRI, HTRIdb; PMID 20034404
- ADCY3: HTRIdb; PMID 18414489
- CARHSP1: DoRothEA, HTRIdb, PAZAR; PMID 18414489
- MTA3: CollecTRI, DoRothEA, ExTRI, PAZAR, TRRUST; PMID 15169784
- PLXNA3: HTRIdb; PMID 18414489
- CAP2: DoRothEA, ENCODE-proximal, PAZAR
- RCC2: HTRIdb; PMID 18414489
- RAP1A: HTRIdb; PMID 18414489
- MYO10: DoRothEA, HTRIdb, PAZAR; PMID 18414489
- HSPA5: HTRIdb; PMID 18414489
- THSD4: DoRothEA, HTRIdb, PAZAR, ReMap; PMID 18414489
- G0S2: DoRothEA, ENCODE-proximal, PAZAR
- AXIN1: DoRothEA, HTRIdb, PAZAR; PMID 18414489
- TIMM21: ENCODE-proximal
- MMACHC (metabolism of cobalamin associated C): ENCODE-proximal
- ABCC5: DoRothEA, ENCODE-proximal, HTRIdb, PAZAR; PMID 18414489
- BUB1: HTRIdb; PMID 18414489
- ISYNA1: HTRIdb; PMID 18414489
- RSPH14: DoRothEA, ENCODE-proximal, PAZAR
- FYB2: DoRothEA, ENCODE-proximal, PAZAR
- CTSD: CollecTRI, DoRothEA, DoRothEA-A, ExTRI, HTRI, HTRIdb, KEGG, NTNU.Curated, PAZAR, TRRUST; PMID 10037443, 11165043, 16219765, 18414489, 19383337, 19569049, 2350335, 7786196 and 3 more
- ARMC6: DoRothEA, HTRIdb, PAZAR; PMID 18414489
- NBPF1: CollecTRI, DoRothEA, DoRothEA-A, ENCODE-proximal, HTRI, HTRIdb, IntAct, PAZAR; PMID 19376833, 26153859
- CCL7: CollecTRI, DoRothEA, HTRI, HTRIdb; PMID 20034404
- LGALS1: HTRIdb; PMID 18414489
- ZNF718: DoRothEA, ENCODE-proximal, PAZAR
- DEPTOR: DoRothEA, HTRIdb, PAZAR; PMID 18414489
- EXD2: HTRIdb; PMID 18414489
- NHERF1: DoRothEA, HTRIdb, PAZAR; PMID 18414489
- AP1B1: DoRothEA, HTRIdb, PAZAR, ReMap; PMID 18414489
- UNC45B: ENCODE-proximal
- FAF2: HTRIdb; PMID 18414489
- CST6: DoRothEA, ENCODE-proximal, PAZAR
- MYO18A: DoRothEA, ENCODE-proximal, PAZAR, ReMap
- MN1: DoRothEA, ENCODE-proximal, PAZAR
- DHRS2: DoRothEA, HTRIdb, PAZAR; PMID 18414489
- TOP2A: HTRIdb; PMID 18414489
- KRT13: CollecTRI, DoRothEA, ENCODE-proximal, ExTRI, KEGG, NTNU.Curated, PAZAR; PMID 18951949
- ITPK1: DoRothEA, HTRIdb, PAZAR; PMID 18414489
- AARS1: DoRothEA, HTRIdb, PAZAR; PMID 18414489
- POFUT1: CollecTRI, DoRothEA, DoRothEA-A, HTRI, HTRIdb, PAZAR; PMID 20034404
- SLC38A2: CollecTRI, DoRothEA, ExTRI, HTRIdb, NTNU.Curated, PAZAR; PMID 25056967, 18414489
- KLF6: DoRothEA, HTRIdb, PAZAR; PMID 18414489
- SGK1: HTRIdb; PMID 18414489
- CDH4: DoRothEA, HTRIdb, PAZAR; PMID 18414489
- SRGAP3: DoRothEA, HTRIdb, PAZAR, ReMap; PMID 18414489
- NOTCH2NLA: CollecTRI, DoRothEA, HTRI, HTRIdb, PAZAR; PMID 19376833
- KRT18: DoRothEA, ENCODE-proximal, KEGG, PAZAR, ReMap
- CA12: CollecTRI, DoRothEA, ENCODE-proximal, ExTRI, HTRIdb, PAZAR; PMID 18451179, 18414489
- CDH1: CollecTRI, DoRothEA, DoRothEA-A, ExTRI, HTRI, HTRIdb, NTNU.Curated, PAZAR, RegNetwork, TRED, TRRUST; PMID 12726856, 14500345, 17893710, 19383788, 19593637, 20101232
- CP: HTRIdb; PMID 18414489
- SLC7A5: DoRothEA, ENCODE-proximal, HTRIdb, PAZAR; PMID 18414489
- PKIB (cAMP-dependent protein kinase inhibitor beta): CollecTRI, DoRothEA, ExTRI, HTRIdb, NTNU.Curated, PAZAR, ReMap; PMID 21180879, 18414489
- ESRRA: CollecTRI, DoRothEA, ExTRI, NTNU.Curated, PAZAR, RegNetwork, TRED, TRRUST; PMID 12960079, 18174157, 20211987
- SGCB: CollecTRI, DoRothEA, HTRI, HTRIdb; PMID 20034404
- BZW1: HTRIdb; PMID 18414489
- ITIH5: HTRIdb; PMID 18414489
- FXYD5: DoRothEA, HTRIdb, PAZAR; PMID 18414489
- TRH: CollecTRI, DoRothEA, DoRothEA-A, HTRI, HTRIdb, PAZAR; PMID 20034404
- SCGB3A1: DoRothEA, ENCODE-proximal, PAZAR
- HIF1A: DoRothEA, HTRIdb, PAZAR; PMID 18414489
- CAND1: HTRIdb; PMID 18414489
- TMPRSS2: CollecTRI, DoRothEA, GEREDB, HTRIdb, PAZAR; PMID 19013008, 18414489
- NDUFA11: ENCODE-proximal
- AGR3: DoRothEA, ENCODE-proximal, PAZAR
- MYOF: DoRothEA, HTRIdb, PAZAR, ReMap; PMID 18414489
- E2F6: HTRIdb; PMID 18414489
- HDGF: HTRIdb; PMID 18414489
- TERT: CollecTRI, DoRothEA, DoRothEA-A, ExTRI, HTRI, HTRIdb, NTNU.Curated, PAZAR, RegNetwork, TRED, TRRUST; PMID 10805720, 12122114, 16690106, 18519947, 18754863, 19360348, 21411498, 21693539 and 1 more
- SPATA6L: HTRIdb; PMID 18414489
- CYP19A1: CollecTRI, DoRothEA, ExTRI, RegNetwork, SIGNOR, TRED, TRRUST; PMID 11973645, 12839940, 16885386, 19250199, 19282383, 19462000, 19605792, 20351196
- HR: DoRothEA, ENCODE-proximal, PAZAR
- MACROD1: CollecTRI, DoRothEA, DoRothEA-A, ExTRI, NTNU.Curated, ORegAnno, PAZAR, RegNetwork, TRED; PMID 15691879, 17893710, 18206366, 19403568
- PSMD1: HTRIdb; PMID 18414489
- NEK6: CollecTRI, DoRothEA, DoRothEA-A, HTRI, HTRIdb, PAZAR; PMID 20034404
- U2AF1: CollecTRI, ExTRI, HTRIdb; PMID 12136111, 18414489
- TPRKB: DoRothEA, HTRIdb, PAZAR; PMID 18414489
- SIN3B: DoRothEA, ENCODE-proximal, PAZAR
- ANKRD1: ENCODE-proximal
- KDSR: HTRIdb; PMID 18414489
- CNST: DoRothEA, HTRIdb, PAZAR; PMID 18414489
- POLG: HTRIdb; PMID 18414489
- RELB: CollecTRI, DoRothEA, GEREDB, HTRI, HTRIdb; PMID 17369819, 19433448, 20034404
- LPCAT1: DoRothEA, HTRIdb, PAZAR; PMID 18414489
- SERPINB9: CollecTRI, DoRothEA, DoRothEA-A, ExTRI, HTRI, HTRIdb, PAZAR, RegNetwork, TRED, TRRUST; PMID 11682627, 14617632
- EHF: DoRothEA, HTRIdb, PAZAR, ReMap; PMID 18414489
- SIVA1 (SIVA1 apoptosis inducing factor): DoRothEA, HTRIdb, PAZAR; PMID 18414489
- DLL3: KEGG, KEGG-MEDICUS
- SCNN1B: DoRothEA, HTRIdb, PAZAR, ReMap; PMID 18414489
- NID2: CollecTRI, DoRothEA, DoRothEA-A, HTRI, HTRIdb, PAZAR; PMID 20034404
- BTG2: CollecTRI, DoRothEA, DoRothEA-A, ExTRI, HTRI, HTRIdb, TRRUST; PMID 19117054
- EGLN2: CollecTRI, ExTRI, HTRIdb; PMID 11850811, 18414489
- CTBP1: DoRothEA, HOCOMOCO, HTRIdb, PAZAR; PMID 18414489
- IGFBP4: CollecTRI, DoRothEA, DoRothEA-A, ENCODE-proximal, HTRIdb, PAZAR, TFe; PMID 18414489
- KL: HTRIdb; PMID 18414489
- ZBTB21: HTRIdb; PMID 18414489
- XAF1: HTRIdb; PMID 18414489
- XCL2: CollecTRI, DoRothEA, HTRI, HTRIdb; PMID 20034404
- BRWD1: DoRothEA, HTRIdb, PAZAR; PMID 18414489
- CDK1: HTRIdb; PMID 18414489
- AMH: CollecTRI, DoRothEA, ExTRI, TRRUST; PMID 13678390
- KCTD20: DoRothEA, ENCODE-proximal, PAZAR
- PITPNM2: DoRothEA, HOCOMOCO, HTRIdb, PAZAR, ReMap; PMID 18414489
- ZNF571: HTRIdb; PMID 18414489
- ABCF1: HTRIdb; PMID 18414489
- ST3GAL1: DoRothEA, HTRIdb, PAZAR; PMID 18414489
- MYB: CollecTRI, DoRothEA, DoRothEA-A, HTRIdb, PAZAR, ReMap, RegNetwork, TRED; PMID 18414489
- LCN2: CollecTRI, ExTRI, HTRIdb; PMID 21741997, 18414489
- GTF2H4: HTRIdb; PMID 18414489
- JUNB: CollecTRI, DoRothEA, PAZAR, RegNetwork, TRED, TRRUST; PMID 11477071
- BAMBI: DoRothEA, HTRIdb, PAZAR; PMID 18414489
- PTPRO: CollecTRI, ExTRI, HTRIdb; PMID 19095770, 18414489
- TF: CollecTRI, DoRothEA, HTRI, HTRIdb; PMID 12459033
- ADRB1: DoRothEA, HTRIdb, PAZAR, ReMap; PMID 18414489
- SEPTIN9: DoRothEA, ENCODE-proximal, HOCOMOCO, HTRIdb, JASPAR, PAZAR, ReMap; PMID 18414489
- PUF60: HTRIdb; PMID 18414489
